SynGO synapse annotation of Plxna1
Organism: Mus musculus
Type: Gene Ontology causal activity model
Rationale: Cultured hippocampal neurons were immunostained for endogenous PLXNA1, pre-synaptic marker protein synaptophysin (SYP) and postsynaptic marker PSD95 (DLG4). Confocal microscopy confirmed synaptic localization for PLXNA1 by partial co-localization with both marker proteins. The data does not support a more specific annotation to either pre- or post-synaptic compartments. --- The experimental data annotated here will be included in an upcoming manuscript (by the SynGO consortium) that describes the SynGO 1.2 update, when a PMID is available this annotation will be updated with the respective reference.. Experimental description: Microscopy experiments were performed in cultured hippocampal mouse neurons. antibody: Alomone, APR-081, Rabbit, poly
Gene products: Plxna1

Annotated activities:
1. activity of Plxna1 [cell-based assay, confocal microscopy, immunodetection assay: PMID 31171447]
   occurs in: synapse (part of glutamatergic synapse (part of hippocampal formation)) [PMID 31171447]